DMD (dystrophin)
Signalling relations curated in SPIKE. Organism: Homo sapiens.

Upstream: ATM regulates (effect not stated) DMD by phosphorylation [Olsen 2010, PMID 20068231]
Upstream: PRKDC regulates (effect not stated) DMD by phosphorylation [Olsen 2010, PMID 20068231]
Upstream: ATR regulates (effect not stated) DMD by phosphorylation [Olsen 2010, PMID 20068231]
Interacts with: KRT8 (Y2H) [PMID 17145710]; KRT19 (Y2H) [PMID 17145710]; DISC1 (Y2H) [PMID 17145710]; ACTC1 (IP) [PMID 16189514]; SNTB1 (Y2H) [PMID 17145710]; SNTB2 (Y2H) [PMID 17145710]; MAP3K5 (Y2H) [PMID 20936779]; ACTA1 (IP) [PMID 16189514]; EXOC5 (IP) [PMID 16713569]; DTNB [PMID 9395493]; DTNA (IP) [PMID 9356463, 16713569]